3-hydroxybenzyl-alcohol dehydrogenase
EC 1.1.1.97
Class: Oxidoreductases > Acting on the CH-OH group of donors > With NAD+ or NADP+ as acceptor
Systematic name: 3-hydroxybenzyl-alcohol:NADP+ oxidoreductase
Also called: m-hydroxybenzyl alcohol dehydrogenase; m-hydroxybenzyl alcohol (NADP+) dehydrogenase; m-hydroxybenzylalcohol dehydrogenase

Reaction:
3-hydroxybenzyl alcohol + NADP+ = 3-hydroxybenzaldehyde + NADPH + H+

Reactions in KEGG:
3-Hydroxybenzyl alcohol + NADP+ <=> 3-Hydroxybenzaldehyde + NADPH + H+ (R04136)

Substrates:
3-hydroxybenzyl alcohol; NADP+

Products:
3-hydroxybenzaldehyde; NADPH; H+

Pathways:
Toluene degradation (map00623)
Microbial metabolism in diverse environments (map01120)

History:
EC 1.1.1.97 created 1972

References:
Forrester PI and Gaucher GM. m-Hydroxybenzyl alcohol dehydrogenase from Penicillium urticae. Biochemistry 11:1108-14 (1972) PMID:4335290
